Possible Homo sapiens genes, matched automatically to the figure's text: RALGDS, CDC42, TBK1, TIAM1, KRAS, EGF, MTOR, BAD

Caption: The regulation of KRAS activation and signal transduction. The canonical and well-known pattern of activating KRAS is dependent on correct membrane localisation and adjacent activation of membrane receptors. In the resting state, KRAS normally binds with GDP in an inactivated state. When the extracellular growth factors such as EGF transmit signals to receptors, the SOS, a kind of GEF, interacts with the KRAS-GDP complex leading to the release of GDP and the replacement of GTP. The tether of GTP and KRAS induces structural changes of switch I and switch II, thereby activating KRAS. In contrast, GAPs enhance intrinsic GTPase activity in KRAS to accelerate the reaction in which GTP is hydrolysed to GDP. The KRAS cycle between the activated and inactivated conformations functions as a finely regulated molecular switch that controls multiple signalling cascades, including the canonical RAF-MEK-ERK pathway, which controls proliferation; PI3K-AKT-mTOR pathway, which promotes cell survival; and other signalling pathways, which are required for KRAS-dependent tumour growth and endocytosis, and cytoskeletal organisation
Paper: KRAS mutation: from undruggable to druggable in cancer. Lamei Huang, et al. Signal Transduct Target Ther. 2021;6:386. PMC8591115, F2
Pathway figure: KRAS mutation: from undruggable to druggable in cancer
